MNXR133367: glucuronosyltransferase

Reaction: UDP + 4-Hydroxy-all-trans-retinoyl-4-O-beta-glucuronide = UDP-alpha-D-glucuronate + all-trans-4-hydroxyretinoate
Not balanced or not checked.
Compounds:
- UDP (MNXM1102128; chebi:58223), C9H11N2O12P2, charge -3, SMILES O=C1C=CN([C@@H]2O[C@H](COP(=O)([O-])OP(=O)([O-])[O-])[C@@H](O)[C@H]2O)C(=O)N1
- 4-Hydroxy-all-trans-retinoyl-4-O-beta-glucuronide (MNXM166382; sabiorkM:22719)
- UDP-alpha-D-glucuronate (MNXM1104890; chebi:58052), C15H19N2O18P2, charge -3, SMILES O=C1C=CN([C@@H]2O[C@H](COP(=O)([O-])OP(=O)([O-])O[C@H]3O[C@H](C(=O)[O-])[C@@H](O)[C@H](O)[C@H]3O)[C@@H](O)[C@H]2O)C(=O)N1
- all-trans-4-hydroxyretinoate (MNXM1107685; chebi:134178), C20H27O3, charge -1, SMILES CC1=C(/C=C/C(C)=C/C=C/C(C)=C/C(=O)[O-])C(C)(C)CCC1O
EC numbers: 2.4.1.17 (glucuronosyltransferase)

The same reaction in each source database:
- SABIO-RK 7320: UDPglucuronate + 4-Hydroxyretinoic acid = UDP + 4-Hydroxy-all-trans-retinoyl-4-O-beta-glucuronide
